a holo [BryA polyketide synthase] (cpd48628) in ModelSEED biochemistry

formula C14H26N3O8PR2S, charge 0; SMILES *[NH2+][C@@H](COP(=O)([O-])OCC(C)(C)[C@@H](O)C(=O)NCCC(=O)NCCS)C(*)=O

MetaCyc BryA-PKS

Formed in:
- 2 NADPH + 2 S-Adenosyl-L-methionine + 4 H+ + a (3E,5S,7R,8R)-5,7,8-trihydroxy-3-(2-methoxy-2-oxoethylidene)nonanoyl-[BryA polyketide synthase] + a holo [BryB polyketide synthase] + 4 a malonyl-[BryP acyl-carrier protein] <=> H2O + 2 NADP + 4 CO2 + 2 S-Adenosyl-homocysteine + a holo [BryA polyketide synthase] + 4 a holo [BryP acyl-carrier protein] (rxn57880)
Consumed in:
- NADPH + 2 H+ + 3-Phosphoglycerate + a holo [BryA polyketide synthase] <=> H2O + NADP + Phosphate (rxn57996)